Organism: Pseudomonas aeruginosa PAO1
Source: PAMDB

Metabolites:
Aldehyde; Hydrogen ion; NAD; NADH

Pathway: Retinol metabolism (pae00830)